# Macrophages M0

Organism: Homo sapiens
Source: LM22 leukocyte signature matrix

Signature genes expressed highest in this cell type (15):
CYP27A1, CHI3L1, MARCO, CXCL5, PLA2G7, HK3, MMP9, BHLHE41, IGSF6, PPBP, DCSTAMP, CCDC102B, CSF1, COL8A2, GPC4
